MNXR130173: unspecific monooxygenase

Reaction: Hydroxylated tetradecanoate + NADP(+) + H2O = tetradecanoate + O2 + NADPH
Not balanced or not checked.
EC numbers: 1.14.14.1 (unspecific monooxygenase)

The same reaction in each source database:
- SABIO-RK 10945: H+ + NADPH + O2 + Myristic acid = H2O + NADP+ + Hydroxylated tetradecanoate
